Signalling Pathway of Mucositis
Current Trends in Management of Oral Mucositis in Cancer Treatment. Abhishek Shankar, et al. Asian Pac J Cancer Prev. 2017;18(8):2019-2026. PMC5697454, F1

Possible Homo sapiens genes, matched automatically to the figure's text: IL18, MAPK1, MAPK10, MAPK13, MAPK3, MAPK8, MAPK14, NFKB1, TNF, MAPK9, MAPK12, MAPK11
